HSP90B1
Type: protein
Organism: Homo sapiens
Identifier: P14625
Protein name: Endoplasmin

Curated causal relations that act on it:
- S (Spike glycoprotein, Severe acute respiratory syndrome-related coronavirus) increases the expression of HSP90B1 by transcriptional regulation (indirect).
  Evidence (PMID 16940539; Homo sapiens): Perturbation of the function of endoplasmic reticulum (ER) causes stress leading to the activation of cell signaling pathways known as the unfolded protein response (UPR). Severe acute respiratory syndrome (SARS) coronavirus (SARS-CoV) uses ER as a site for synthesis and processing of viral proteins. In this report, we demonstrate that infection with SARS-CoV induces the UPR in cultured cells. A comparison with M, E, and NSP6 proteins indicates that SARS-CoV spike (S) protein sufficiently induces transcriptional activation of several UPR effectors, including glucose-regulated protein 78 (GRP78), GRP94, and C/EBP homologous protein.